Pathway figure: Kynurenine Pathway and Cancer: Why Keep It Simple When You Can Make It Complicated
Paper: The Kynurenine Pathway and Cancer: Why Keep It Simple When You Can Make It Complicated. Roumaïssa Gouasmi, et al. Cancers (Basel). 2022 Jun;14(11):2793. PMC9179486, F3
Possible Homo sapiens genes, matched automatically to the figure's text: ID1, AFMID, KMO, KYNU, NDUFA13
Possible Mus musculus genes, matched automatically to the figure's text: Id1, Afmid, Kmo, Kynu

Caption: Different outcomes of kynurenine pathway alterations in cancer. Panel (A): the aberrant induction of the first module, as observed in colorectal carcinomas (CRC), leads to the accumulation of kynurenine, thereby promoting tumor growth and immune evasion. Panel (B): aberrant induction of the two modules, as observed in triple-negative breast cancers (TNBC), fuels cells with NAD+ and promotes cancer cell dissemination. Panel (C): Inactivation of the second module, as observed in clear cell renal cell carcinoma (ccRCC), leads to the accumulation of quinolinic acid and favors tumor development. (D): Inactivation of both modules, as observed in hepatomacarcinomas, prevents NAD+ production, favors genomic instability and, thereby, tumor development.
